octanoic acid
Bombyx mori, Comparative Toxicogenomics Database, MeSH C031492

Effects on cell and tissue processes:
- octanoic acid results in increased response to odorant, in Arthropod Antennae (PMID 10667991)
